Candidate Mus musculus genes, from OCR of the figure and alias matching: ac, Gy, Ucp2

Caption: Schematic representation of β3-AR stimulation pathway and antioxidant function.
Paper: Spotlight on ROS and β3-Adrenoreceptors Fighting in Cancer Cells. Maura Calvani, et al. Oxid Med Cell Longev. 2019;2019:6346529. PMC6942895, F2
Pathway figure: Schematic representation of B3-AR stimulation pathway and antioxidant function
